MNXR162474: reaction in the MetaNetX namespace

Reaction: monodehydro-L-ascorbate radical = L-dehydroascorbic acid
Not balanced or not checked.
Compounds:
- monodehydro-L-ascorbate radical (MNXM1106976; chebi:59513), C6H6O6, charge -1, SMILES [O]C1=C([O-])C(=O)O[C@@H]1[C@@H](O)CO
- L-dehydroascorbic acid (MNXM1108062; chebi:27956), C6H6O6, charge 0, SMILES O=C1O[C@H]([C@@H](O)CO)C(=O)C1=O

The same reaction in each source database:
- BiGG RE2898C: Dehydroascorbate = Monodehydroascorbate
- VMH RE2898C: monodehydroascorbate(1-) => dehydroascorbide(1-)
